dihydrolipoyllysine-residue (2-methylpropanoyl)transferase
Rhea reaction RHEA:84651

Enzyme classification: EC 2.3.1.168, dihydrolipoyllysine-residue (2-methylpropanoyl)transferase
Equation: (2S)-2-methylbutanoyl-CoA + N(6)-[(R)-dihydrolipoyl]-L-lysyl-[protein] = N(6)-{(R)-S(8)-[(2S)-2-methylbutanoyl]dihydrolipoyl}-L-lysyl-[protein] + CoA
Left side:
- (2S)-2-methylbutanoyl-CoA [(S)-2-methylbutanoyl-CoA(4−)]: CHEBI:88166; formula C26H40N7O17P3S, charge -4; SMILES CC[C@H](C)C(=O)SCCNC(=O)CCNC(=O)[C@H](O)C(C)(C)COP(=O)([O-])OP(=O)([O-])OC[C@H]1O[C@@H](n2cnc3c(N)ncnc32)[C@H](O)[C@@H]1OP(=O)([O-])[O-]
- N(6)-[(R)-dihydrolipoyl]-L-lysyl-[protein]: GENERIC:10475; reactive part N(6)-[(R)-dihydrolipoyl]-L-lysine residue (CHEBI:83100)
Right side:
- N(6)-{(R)-S(8)-[(2S)-2-methylbutanoyl]dihydrolipoyl}-L-lysyl-[protein]: GENERIC:20409; reactive part N(6)-{(R)-S(8)-[(S)-2-methylbutanoyl]dihydrolipoyl}-L-lysine residue (CHEBI:233974)
- CoA [coenzyme A(4−)]: CHEBI:57287; formula C21H32N7O16P3S, charge -4; SMILES CC(C)(COP(=O)([O-])OP(=O)([O-])OC[C@H]1O[C@@H](n2cnc3c(N)ncnc32)[C@H](O)[C@@H]1OP(=O)([O-])[O-])[C@@H](O)C(=O)NCCC(=O)NCCS
Reaction SMILES (left to right): CC[C@H](C)C(=O)SCCNC(=O)CCNC(=O)[C@H](O)C(C)(C)COP(=O)([O-])OP(=O)([O-])OC[C@H]1O[C@@H](N2C=NC3=C2N=CN=C3N)[C@H](O)[C@@H]1OP(=O)([O-])[O-].*N[C@@H](CCCCNC(=O)CCCC[C@@H](S)CCS)C(*)=O>>*N[C@@H](CCCCNC(=O)CCCC[C@@H](S)CCSC(=O)[C@@H](C)CC)C(*)=O.CC(C)(COP(=O)([O-])OP(=O)([O-])OC[C@H]1O[C@@H](N2C=NC3=C2N=CN=C3N)[C@H](O)[C@@H]1OP(=O)([O-])[O-])[C@@H](O)C(=O)NCCC(=O)NCCS
Status: approved, chemically balanced.
Gene Ontology function: GO:0043754 dihydrolipoamide branched chain acyltransferase activity
Cross-references: MetaCyc MBCOA-DHLIPOAMIDE-RXN; KEGG R03174

Enzymes curated in Swiss-Prot (8 proteins, 8 organisms):
- Bos taurus (Bovine): DBT, Lipoamide acyltransferase component of branched-chain alpha-keto acid dehydrogenase complex, mitochondrial (P11181; physiological direction right-to-left; experimental; PMID:283398)
- Bacillus subtilis (strain 168): bfmBB, Lipoamide acyltransferase component of branched-chain alpha-keto acid dehydrogenase complex (P37942; physiological direction right-to-left; curator inference; PMID:4308861)
- Caenorhabditis elegans: dbt-1, Lipoamide acyltransferase component of branched-chain alpha-keto acid dehydrogenase complex, mitochondrial (Q23571; physiological direction right-to-left; by similarity)
- Homo sapiens (Human): DBT, Lipoamide acyltransferase component of branched-chain alpha-keto acid dehydrogenase complex, mitochondrial (P11182; physiological direction right-to-left; by similarity)
- Mus musculus (Mouse): Dbt, Lipoamide acyltransferase component of branched-chain alpha-keto acid dehydrogenase complex, mitochondrial (P53395; physiological direction right-to-left; by similarity)
- Mycobacterium tuberculosis (strain ATCC 25618 / H37Rv): bkdC, Dihydrolipoyllysine-residue acyltransferase component of branched-chain alpha-ketoacid dehydrogenase complex (O06159; physiological direction right-to-left; by similarity)
- Pseudomonas aeruginosa (strain ATCC 15692 / DSM 22644 / CIP 104116 / JCM 14847 / LMG 12228 / 1C / PRS 101 / PAO1): bkdB, Lipoamide acyltransferase component of branched-chain alpha-keto acid dehydrogenase complex (Q9I1M0; physiological direction right-to-left; by similarity)
- Pseudomonas putida (Arthrobacter siderocapsulatus): bkdB, Lipoamide acyltransferase component of branched-chain alpha-keto acid dehydrogenase complex (P09062; physiological direction right-to-left; by similarity)

Literature: PMID:6746648, PMID:10966480, PMID:773366
